A human signalling or metabolic network element (an asterisk marks a variant)

[Definition]
UL33 -> GNAS

[Steps]
1) UL33 activates GNAS.

[Perturbants]
K22782 (UL33)  UL33; Cytomegalovirus G-protein coupled receptor UL33

[Genes]
GNAS; GNAS complex locus (GeneID 2778)

The network described above: HCMV UL33 to GNAS-AC-PKA signaling pathway
KEGG network element N00411, Homo sapiens
Type: Pathogen

[Network maps]
Human cytomegalovirus (HCMV) (nt06167)

[Pathways]
Human cytomegalovirus infection (hsa05163)

[Diseases]
Cytomegalovirus infection (H00368)

[References]
Casarosa P et al. Constitutive signaling of the human cytomegalovirus-encoded receptor UL33 differs from that of its rat cytomegalovirus homolog R33 by promiscuous activation of G proteins of the Gq, Gi, and Gs classes. J Biol Chem 278:50010-23 (2003) PMID:14522997
van Cleef KW et al. Cytomegalovirus-encoded homologs of G protein-coupled receptors and chemokines. J Clin Virol 35:343-8 (2006) PMID:16406796
Couty JP and Gershengorn MC. G-protein-coupled receptors encoded by human herpesviruses. Trends Pharmacol Sci 26:405-11 (2005) PMID:15990176
